SDS (Homo sapiens): relations recorded in Recon X
Pathway Commons derived these pairs by rule from the database's reactions. Any PMIDs belong to those reactions, and may not test the pair.

SDS catalyses a step that follows the step catalysed by ABCA1 [PMID 12361482, 14770309, 14770310]; ACAA2 [PMID 34392, 6151837, 7649996, 7696329, 7775433, 7923814 and 14 more]; ACADM [PMID 34392, 2565344, 3035565, 6151837, 7696329, 9819701 and 5 more]; ACADS [PMID 34392, 2565344, 3035565, 6151837, 7696329, 11322891 and 4 more]; ACADVL [PMID 34392, 6151837, 7696329, 11322891, 12545200, 16951743 and 2 more]; ACAT1 [PMID 34392, 676035, 6151837, 7696329, 11322891, 12545200 and 1 more]; ADH1A [PMID 34392, 6151837, 7696329, 11322891, 12545200, 16951743]; ADH1B [PMID 34392, 6151837, 7696329, 11322891, 12545200, 16951743]; ADH1C [PMID 34392, 6151837, 7696329, 11322891, 12545200, 16951743]; ADH4 [PMID 34392, 6151837, 7696329, 11322891, 12545200, 16951743]; ADH5 [PMID 34392, 6151837, 7696329, 11322891, 12545200, 16951743]; ADH6 [PMID 34392, 6151837, 7696329, 11322891, 12545200, 16951743]; ADH7 [PMID 34392, 6151837, 7696329, 11322891, 12545200, 16951743]; ALDH6A1 [PMID 34392, 1527093, 6151837, 6418146, 7696329, 10947204 and 3 more]; CRAT [PMID 34392, 3759988, 6151837, 7696329, 11322891, 12545200 and 1 more]; DLD [PMID 34392, 6151837, 7696329, 11322891, 12372595, 12545200 and 2 more]; ECHS1 [PMID 34392, 6151837, 7696329, 11322891, 12545200, 16951743 and 2 more]; ENPP1 [PMID 34392, 1121274, 1679347, 3194209, 6151837, 6378901 and 5 more]; GCAT [PMID 34392, 6151837, 7696329, 10712613, 11322891, 12545200 and 1 more]; HACD1 [PMID 2674117, 8602861, 8661012, 10395894, 10721716, 12361482 and 1 more]; HACD2 [PMID 2674117, 8602861, 8661012, 10395894, 10721716, 12361482 and 1 more]; HADH [PMID 34392, 6151837, 7696329, 11322891, 12545200, 16951743 and 2 more]; HADHB [PMID 34392, 6151837, 7649996, 7696329, 7775433, 7923814 and 14 more]; HMGCL [PMID 34392, 6151837, 7696329, 11129331, 11322891, 12545200 and 1 more]; MLYCD [PMID 34392, 6151837, 7696329, 11322891, 12123667, 12545200 and 2 more].
SDS catalyses a step that follows the step catalysed by NAGS [PMID 34392, 6151837, 7126172, 7696329, 8898873, 11322891 and 4 more]; PANK1 [PMID 34392, 1121274, 1679347, 3194209, 6151837, 6378901 and 5 more]; PANK2 [PMID 34392, 1121274, 1679347, 3194209, 6151837, 6378901 and 5 more]; PANK3 [PMID 34392, 1121274, 1679347, 3194209, 6151837, 6378901 and 5 more]; PANK4 [PMID 34392, 1121274, 1679347, 3194209, 6151837, 6378901 and 5 more]; PDHA1 [PMID 34392, 6151837, 7696329, 11322891, 12372595, 12545200 and 2 more]; PDHA2 [PMID 34392, 6151837, 7696329, 11322891, 12372595, 12545200 and 2 more]; PDHB [PMID 34392, 6151837, 7696329, 11322891, 12372595, 12545200 and 2 more]; PDHX [PMID 34392, 6151837, 7696329, 11322891, 12372595, 12545200 and 2 more]; PLD2 [PMID 2674117, 11182251]; PSPH [PMID 2674117, 9188776, 9573387, 12213811, 18342636]; PTDSS1 [PMID 2674117]; PTDSS2 [PMID 2674117, 18342636, 19014349]; SHMT1 [PMID 2674117, 8505317, 8611185, 9038835, 18342636]; SLC1A4 [PMID 2674117, 12361482, 14530974, 18342636]; SLC1A5 [PMID 2674117, 12361482, 14530974]; SLC38A1 [PMID 2674117, 10747860, 10891391, 10930503, 11325958, 11342143 and 2 more]; SLC38A2 [PMID 2674117, 10747860, 10891391, 10930503, 11325958, 11342143 and 2 more]; SLC38A4 [PMID 2674117, 10747860, 10891391, 10930503, 11325958, 11342143 and 1 more]; SLC38A5 [PMID 2674117, 12845534, 18342636]; SLC3A1 [PMID 2674117, 14770310]; SLC3A2 [PMID 200, 2674117, 10574970, 10734121, 10863037, 12361482 and 2 more]; SLC6A14 [PMID 2674117, 10747860, 10891391, 10930503, 11325958, 11342143 and 3 more]; SLC7A10 [PMID 2674117, 10734121, 10863037, 12361482, 14770310]; SLC7A5 [PMID 2674117, 12361482, 14770309, 14770310].
SDS catalyses a step that follows the step catalysed by SLC7A6 [PMID 2674117, 12361482, 14770309, 14770310]; SLC7A7 [PMID 2674117, 14770310]; SLC7A8 [PMID 200, 10574970, 12361482, 18195088]; THNSL1 [PMID 12361482].
SDS catalyses a step that precedes the step catalysed by ACAA2 [PMID 34392, 6151837, 7649996, 7696329, 7775433, 7923814 and 14 more]; ACADM [PMID 34392, 2565344, 3035565, 6151837, 7696329, 9819701 and 5 more]; ACADS [PMID 34392, 2565344, 3035565, 6151837, 7696329, 11322891 and 2 more]; ACADVL [PMID 34392, 6151837, 7696329, 11322891, 12545200, 16951743 and 2 more]; ACAT1 [PMID 34392, 676035, 6151837, 7696329, 11322891, 12545200 and 1 more]; ACOT2 [PMID 34392, 6151837, 7696329, 9153233, 10092594, 10578051 and 10 more]; ACOT7 [PMID 34392, 6151837, 7696329, 9153233, 10092594, 10578051 and 10 more]; ACSL1 [PMID 34392, 6151837, 7696329, 9784915, 10479480, 10675551 and 4 more]; ACSL3 [PMID 34392, 6151837, 7696329, 9784915, 10479480, 10675551 and 4 more]; ACSL4 [PMID 34392, 6151837, 7696329, 9784915, 10479480, 10675551 and 4 more]; ACSL5 [PMID 34392, 6151837, 7696329, 9784915, 10479480, 10675551 and 4 more]; ACSM1 [PMID 34392, 3297476, 6151837, 7696329, 11322891, 11470804 and 2 more]; ACSS1 [PMID 34392, 4326157, 6151837, 7696329, 11150295, 11322891 and 2 more]; ADH1A [PMID 34392, 6151837, 7696329, 11322891, 12545200, 16951743]; ADH1B [PMID 34392, 6151837, 7696329, 11322891, 12545200, 16951743]; ADH1C [PMID 34392, 6151837, 7696329, 11322891, 12545200, 16951743]; ADH4 [PMID 34392, 6151837, 7696329, 11322891, 12545200, 16951743]; ADH5 [PMID 34392, 6151837, 7696329, 11322891, 12545200, 16951743]; ADH6 [PMID 34392, 6151837, 7696329, 11322891, 12545200, 16951743]; ADH7 [PMID 34392, 6151837, 7696329, 11322891, 12545200, 16951743]; AKR1A1 [PMID 12009299, 12361482, 12669231]; AKR1B1 [PMID 12009299, 12361482, 12669231]; ALDH6A1 [PMID 34392, 1527093, 6151837, 7696329, 10947204, 11322891 and 2 more]; BCKDHA [PMID 34392, 1429740, 2914958, 3718468, 6151837, 7696329 and 4 more]; BCKDHB [PMID 34392, 1429740, 2699399, 2914958, 3718468, 6151837 and 6 more].
SDS catalyses a step that precedes the step catalysed by CPT2 [PMID 34392, 1528846, 1988962, 6151837, 7696329, 11274214 and 3 more]; CRAT [PMID 34392, 3759988, 6151837, 7696329, 11257506, 11322891 and 2 more]; CTPS1 [PMID 12361482]; DBT [PMID 34392, 1429740, 2914958, 3718468, 6151837, 7696329 and 4 more]; DCTD [PMID 7642519, 7685356, 12361482]; DLD [PMID 34392, 1429740, 1542694, 2914958, 3718468, 6151837 and 5 more]; DLST [PMID 34392, 1542694, 6151837, 7696329, 11322891, 12545200 and 1 more]; ECHS1 [PMID 34392, 6151837, 7696329, 11322891, 12545200, 16951743 and 2 more]; ENPP1 [PMID 34392, 1121274, 1679347, 3194209, 6151837, 6378901 and 5 more]; ENTPD1 [PMID 34392, 6151837, 7592562, 7696329, 11322891, 12545200 and 1 more]; ENTPD3 [PMID 34392, 6151837, 7592562, 7696329, 11322891, 12545200 and 1 more]; ENTPD8 [PMID 34392, 6151837, 7592562, 7696329, 11322891, 12545200 and 1 more]; GCAT [PMID 34392, 6151837, 7696329, 10712613, 11322891, 12545200 and 1 more]; GLUL [PMID 8551033, 9359847, 12361482, 18342636]; GLYAT [PMID 34392, 657530, 3707752, 6151837, 7696329, 10079066 and 5 more]; GMPS [PMID 34392, 4073493, 6151837, 7696329, 11322891, 12545200 and 1 more]; HADH [PMID 34392, 6151837, 7696329, 11322891, 12545200, 16951743 and 2 more]; HADHB [PMID 34392, 6151837, 7649996, 7696329, 7775433, 7923814 and 14 more]; HIBCH [PMID 3888072, 12361482]; LDHA [PMID 10108, 21765, 11276087, 12361482, 18342636]; LDHAL6A [PMID 10108, 21765, 12361482, 18342636]; LDHAL6B [PMID 10108, 21765, 12361482, 18342636]; LDHB [PMID 10108, 21765, 11276087, 12361482, 18342636]; LGSN [PMID 12361482]; MCAT [PMID 34392, 6151837, 7696329, 11322891, 12545200, 12882974 and 1 more].
SDS catalyses a step that precedes the step catalysed by MCCC1 [PMID 34392, 6151837, 7059658, 7696329, 11322891, 12545200 and 1 more]; MCCC2 [PMID 34392, 6151837, 7059658, 7696329, 11322891, 12545200 and 1 more]; NAGS [PMID 34392, 6151837, 7126172, 7696329, 8898873, 11322891 and 4 more]; OGDH [PMID 34392, 1542694, 6151837, 7696329, 11322891, 12545200 and 1 more]; PANK1 [PMID 34392, 1121274, 1679347, 3194209, 6151837, 6378901 and 5 more]; PANK2 [PMID 34392, 1121274, 1679347, 3194209, 6151837, 6378901 and 5 more]; PANK3 [PMID 34392, 1121274, 1679347, 3194209, 6151837, 6378901 and 5 more]; PANK4 [PMID 34392, 1121274, 1679347, 3194209, 6151837, 6378901 and 5 more]; PDHX [PMID 34392, 1542694, 6151837, 7696329, 11322891, 12545200 and 1 more]; PNPO [PMID 6380540, 12361482]; RHBG [PMID 1417776, 8595899, 10444453, 11024028, 12361482, 12920597 and 2 more]; SCD [PMID 34392, 6151837, 7696329, 8076640, 9620315, 11322891 and 2 more]; SCD5 [PMID 34392, 6151837, 7696329, 8076640, 9620315, 11322891 and 2 more]; SCP2 [PMID 34392, 6151837, 7696329, 10706581, 11322891, 12545200 and 1 more]; SLC12A1 [PMID 7629105, 8640224, 10617769, 12361482, 12657561, 12739168]; SLC12A4 [PMID 8663127, 10187864, 10347194, 10600773, 12361482, 12657561 and 1 more]; SLC12A6 [PMID 8663127, 10187864, 10347194, 10600773, 12361482, 12657561 and 1 more]; SLC12A7 [PMID 8663127, 10187864, 10347194, 10600773, 12361482, 12657561 and 1 more]; SLC24A2 [PMID 9478004, 10484410, 10662833, 11294880, 12361482, 12379639 and 1 more]; SLC25A16 [PMID 34392, 6151837, 7696329, 11322891, 12545200, 14598172 and 1 more]; SLC9A1 [PMID 2536298, 2581505, 7631746, 8199403, 8595899, 10444453 and 2 more]; SLC9A2 [PMID 2536298, 2581505, 7631746, 8199403, 8595899, 10444453 and 2 more]; SLC9A3 [PMID 2536298, 2581505, 7631746, 8199403, 8595899, 10444453 and 2 more]; SPR [PMID 34392, 1735445, 1988962, 2355017, 6151837, 6361812 and 5 more]; SUCLA2 [PMID 34392, 6151837, 7696329, 9765291, 11322891, 12545200 and 2 more].
SDS catalyses a step that precedes the step catalysed by SUCLG1 [PMID 34392, 6151837, 7696329, 9765291, 11322891, 12545200 and 2 more]; SUCLG2 [PMID 34392, 6151837, 7696329, 9765291, 11322891, 12545200 and 2 more]; UEVLD [PMID 10108, 21765, 12361482].
SDS controls consumption of L-serine [PMID 2674117]; L-threonine [PMID 12361482]; acetyl-CoA(4-) [PMID 34392, 6151837, 7696329, 11322891, 12545200, 16951743].
SDS controls production of 2-aminoacrylic acid [PMID 2674117]; 2-oxobutanoate [PMID 12361482, 18342636]; acetate [PMID 34392, 6151837, 7696329, 11322891, 12545200, 16951743]; ammonium [PMID 12361482, 18342636]; coenzyme A(4-) [PMID 34392, 6151837, 7696329, 11322891, 12545200, 16951743].